Automatic matches of the figure's words to Homo sapiens gene names (unchecked): BACE1, CDK5, MIR195, GSK3B, SCN2A, STX1A, SYT1, SNAP25, VAMP2

Caption: miR regulatory mechanisms in experimental VCID. miR‐132, miR‐9, and miR‐124 can regulate oxidative stress by the CREB pathway, and miR‐195 can inhibit the deposition of Aβ in neurons. miR‐181c, miR‐9, miR‐124, miR‐210‐5p, miR‐134‐5p, miR‐132, and miR‐153 can regulate synaptic loss by AKT/GSK3β and other signaling pathways in neuron dendrites. miR‐26b, miR‐126, and miR‐93 can regulate neuroinflammation. miR‐96 and miR‐27a can suppress autophagy in neurovascular units. miR‐501‐3p can decrease tight junction expression in white matter and the blood‐brain barrier
Paper: Regulatory microRNAs and vascular cognitive impairment and dementia. Jing Zhang, et al. CNS Neurosci Ther. 2020 Dec;26(12):1207-1218. PMC7702235, F2
Pathway figure: miR regulatory mechanisms in experimental VCID
